Reaction: NADH + (4S)-5,6-dihydro-4H-1,3-thiazine-4-carboxylate + 2 H(+) + NH4(+) = S-(2-aminoethyl)-L-cysteine + NAD(+)
Mass and charge balanced.

The same reaction in each source database:
- Rhea: S-(2-aminoethyl)-L-cysteine + NAD(+) = (4S)-5,6-dihydro-4H-1,3-thiazine-4-carboxylate + NH4(+) + NADH + 2 H(+)

Names: lysine 6-dehydrogenase
EC numbers: 1.4.1.18 (lysine 6-dehydrogenase)
Source identifiers: Rhea 64800
MetaNetX MNXR194320
